OR4L1 (Homo sapiens): relations recorded in Comparative Toxicogenomics Database
Pathway Commons computed the links between genes from records about chemicals. Many just mean that two genes share a chemical or a treatment in the cited papers.

OR4L1 is affected by CGP 52608 [PMID 28238834]; benzo[a]pyrene [PMID 27901495].
OR4L1 is in a complex with RORA.